# AP2B1
Organism: Homo sapiens
Identifier: P63010
Protein name: AP-2 complex subunit beta

Regulation collected from pathway and interaction resources:
1. SRC (Proto-oncogene tyrosine-protein kinase Src) inhibits AP2B1 [HPRD, PhosphoSite, SIGNOR, dbPTM, iPTMnet, phosphoELM; PMID 17456551, 18938240, 15592455, 18083107]
2. BUB1B (Mitotic checkpoint serine/threonine-protein kinase BUB1 beta) acts on AP2B1 [HPRD, Lit-BM-17, PhosphoPoint, SPIKE; PMID 12419313, 16189514]
3. ACVR1 (Activin receptor type-1) acts on AP2B1 [HPRD, PhosphoPoint; PMID 15761153]
4. ATM (Serine-protein kinase ATM) acts on AP2B1 [HPRD, PhosphoPoint; PMID 9707615]
5. BUB1 (Mitotic checkpoint serine/threonine-protein kinase BUB1) acts on AP2B1 [HPRD, PhosphoPoint; PMID 12419313]
6. PRKD1 (Serine/threonine-protein kinase D1) acts on AP2B1 [PhosphoSite; PMID 31492751]
7. TGFBR1 (TGF-beta receptor type-1) acts on AP2B1 [Cui2007, HPRD, NetPath, PhosphoPoint, Wang; PMID 12429842]
8. TGFBR2 (TGF-beta receptor type-2) acts on AP2B1 [Cui2007, HPRD, Lit-BM-17, NetPath, PhosphoPoint, Wang; PMID 12429842]
9. E2F4 (Transcription factor E2F4) regulates transcription of AP2B1 [HTRIdb; PMID 17531812]
10. Phosphorylation at Ser258 by PRKD1 [PhosphoSite]
11. Phosphorylation at Tyr277 by PRKD1 [PhosphoSite]
12. Phosphorylation at Tyr737 by SRC [PhosphoSite, SIGNOR, dbPTM; PMID 18938240, 15592455, 17456551, 18083107]
13. Phosphorylation at Tyr751 by SRC [HPRD, PhosphoSite, phosphoELM]
14. Binding partners, no direction known: AP1M1 [HINT, HPRD, IntAct, SPIKE; PMID 33961781, 9341158, 16189514, 9420248]; AP1M2 [HINT, HPRD, InnateDB, IntAct, SPIKE; PMID 33961781, 12086608, 25416956, 16189514]; AP1S2 [HINT, InnateDB; PMID 26496610, 33961781, 25416956]; AP2A1 [HINT, NetPath; PMID 33961781, 35271311, 12577067]; AP2A2 [HINT, HPRD, SPIKE; PMID 12086608, 33961781, 35271311, 16189514]; AP2B1 [HINT, NetPath; PMID 10944104, 16903783, 12577067]; AP2M1 [HINT, HPRD, IntAct, SPIKE; PMID 32719457, 33961781, 35271311, 12086608, 16189514, 30021884, 16713569]; AP2S1 [HINT, HPRD, NetPath, SPIKE; PMID 12086608, 32719457, 33961781, 35271311, 12577067, 16189514]; APC [SPIKE; PMID 20936779]; ATP6V1G1 [HPRD, SPIKE; PMID 16189514]; CLINT1 [HINT, HPRD; PMID 12429846, 35044719]; CLTC [HINT, Lit-BM-17; PMID 17052248, 26496610, 10748223]; DHX58 [HPRD, SPIKE; PMID 16189514]; GRB2 [DOMINO, NetPath, SPIKE; PMID 12577067]; GTF2I [HuRI, IntAct; PMID 24722188, 32296183]; ITSN1 [HINT, IntAct, Lit-BM-17; PMID 33961781, 35044719, 35271311, 18654987, 22558309]; KIAA0408 [HPRD, SPIKE; PMID 16189514]; LDLRAP1 [BioGRID, HINT, HPRD, HuRI, IntAct, SPIKE; PMID 12221107, 16516836, 16189514, 25416956, 27107012, 32296183]; MEA1 [HINT, HPRD, InnateDB, IntAct, SPIKE; PMID 33961781, 16189514]; MLH1 [HINT, HPRD, HuRI, IntAct, SPIKE; PMID 25910212, 16189514, 27107012, 32296183]; NECAP2 [HINT, HPRD, IntAct, SPIKE; PMID 33961781, 35271311, 16189514, 17145710]; NEU4 [HuRI, InnateDB; PMID 25416956]; NUP54 [HPRD, HuRI, SPIKE; PMID 16189514]; POM121 [HPRD, HuRI, SPIKE; PMID 16189514, 16713569]; RIBC2 [HPRD, SPIKE; PMID 16189514]; SLC25A6 [InnateDB, IntAct; PMID 25416956, 29892012]; TENT5C [HPRD, SPIKE; PMID 16189514]; TERF2IP [HPRD, SPIKE; PMID 16189514]; THAP1 [HPRD, InnateDB, IntAct, SPIKE; PMID 16189514, 25416956, 16713569]; TUBGCP4 [HPRD, SPIKE; PMID 16189514]
15. Binding partners, no direction known: TXN2 [HuRI, InnateDB; PMID 25416956]; U2AF1 [HuRI, InnateDB; PMID 25416956]

Intercellular roles and location: intracellular, plasma membrane
NetPath pathways: Epidermal growth factor receptor (EGFR); Fibroblast growth factor-1 (FGF1); Transforming growth factor beta (TGF-beta) receptor